MNXR196343: 1-O-vanilloyl-beta-D-glucose:delphinidin-3-O-beta-D-glucoside 7-O-beta-D-glucosyltransferase

Reaction: Mirtillin + 1-O-(4-hydroxy-3-methoxybenzoyl)-beta-D-glucose = Delphinidin 3,7-di-O-beta-D-glucoside + H(+) + vanillate
Mass and charge balanced.

The same reaction in each source database:
- ModelSEED rxn40137 (1-O-vanilloyl-beta-D-glucose:delphinidin-3-O-beta-D-glucoside 7-O-beta-D-glucosyltransferase; delphinidin 3-O-glucoside 7-O-glucosyltransferase (vanilloyl-glucose)): Mirtillin + 1-O-Vanilloyl-beta-D-glucose = H+ + Vanillate + Delphinidin 3,7-di-O-beta-D-glucoside
